Reaction: dolichyl phosphate (MNXM1107957) + D-mannose (MNXM1364107) = Dolichyl beta-D-mannosyl phosphate (MNXM733605) + H2O (WATER)
Not balanced or not checked.
Compounds:
- dolichyl phosphate (MNXM1107957; chebi:16214), C25H45O4P, charge 0, SMILES CC(C)=CCC/C(C)=C/CC/C(C)=C/CC/C(C)=C\CCC(C)CCOP(=O)(O)O
- D-mannose (MNXM1364107; chebi:4208), C6H12O6, charge 0, SMILES OC[C@H]1OC(O)[C@@H](O)[C@@H](O)[C@@H]1O
- Dolichyl beta-D-mannosyl phosphate (MNXM733605; seedM:cpd12504)
- H2O (WATER; mnx:WATER), H2O, charge 0, SMILES [H]O[H]

The same reaction in each source database:
- ModelSEED: H2O + Dolichyl beta-D-mannosyl phosphate = D-Mannose + Dolichyl phosphate

Names: Dolichyl-beta-D-mannosyl-phosphate dolichylphosphohydrolase; dolichylphosphate-mannose phosphodiesterase
EC numbers: 3.1.4.49 (dolichylphosphate-mannose phosphodiesterase)
Source identifiers: ModelSEED rxn05972
MetaNetX MNXR125711
